Kinetic measurements of one enzymatic reaction
Sphingomonas paucimobilis: haloalkane dehalogenase (EC 3.8.1.5), linB (D4Z2G1). Source: Modification of activity and specificity of haloalkane dehalogenase from Sphingomonas paucimobilis UT26 by engineering of its entrance tunnel (PMID 14525993).
  - forward direction; recombinant; pH 8.6, 37 °C; kcat/Km(1-Chlorobutane) 4830 M^-1 s^-1, kcat 1.11 ± 0.05 s^-1, concentration(unknown compound) 0.004 mg/ml, concentration(1-Chlorobutane) 1e-05 to 0.005 M, Km(1-Chlorobutane) 0.00023 ± 4e-05 M
  - forward direction
  - forward direction; recombinant; pH 8.6, 37 °C; kcat 1 ± 0.03 s^-1, Km(1-Chlorobutane) 0.00024 ± 2e-05 M, kcat/Km(1-Chlorobutane) 4120 M^-1 s^-1, concentration(unknown compound) 0.004 mg/ml, concentration(1-Chlorobutane) 1e-05 to 0.005 M

Reaction: H2O + 1-Chlorobutane <-> Cl- + 1-Butanol (SABIO-RK)